HIPK2
Type: protein
Organism: Homo sapiens
Identifier: Q9H2X6
Protein name: Homeodomain-interacting protein kinase 2

Targets:
HIPK2 up-regulates Apoptosis (phenotype) (indirect). PMID 19820693
HIPK2 up-regulates the activity of CBX4 by phosphorylation. PMID 17018294
HIPK2 up-regulates CDKN1B by phosphorylation at Ser10. PMID 21715331
HIPK2 up-regulates CREB1 by phosphorylation at Ser257. PMID 20573984
HIPK2 up-regulates the activity of CREBBP by phosphorylation. PMID 26247811
HIPK2 up-regulates the activity of EP300 by phosphorylation. PMID 20573984
HIPK2 up-regulates the activity of FOXM1 by phosphorylation. PMID 30609136
HIPK2 up-regulates the activity of HIPK2 by phosphorylation at Ser882, Thr880. PMID 24145406
HIPK2 up-regulates the activity of MECP2 by phosphorylation at Ser80. PMID 19820693
HIPK2 up-regulates the activity of PAX6 by phosphorylation at Thr304, Thr373, Thr281. PMID 16407227
HIPK2 up-regulates PML by phosphorylation at Ser8, Ser38. PMID 19015637
HIPK2 up-regulates TP53 by phosphorylation at Ser46. PMID 17210684
HIPK2 down-regulates the quantity of AATF by phosphorylation. PMID 25210797
HIPK2 down-regulates the quantity of BCHE by phosphorylation. PMID 25210797
HIPK2 down-regulates CTBP1 by phosphorylation at Ser422. PMID 15708980
HIPK2 down-regulates the activity of DAZAP2 by phosphorylation. PMID 33591310
HIPK2 down-regulates the activity of HDAC3 by phosphorylation at Ser374. PMID 34244427
HIPK2 down-regulates HMGA1 by phosphorylation at Ser36, Thr53. PMID 17960875
HIPK2 down-regulates the activity of MDM2 by phosphorylation. PMID 16212962
HIPK2 down-regulates the activity of MEF2C by phosphorylation. PMID 23620283
HIPK2 destabilizes PPM1D by phosphorylation at Ser85, Ser54. PMID 23871434, PMID 27308327
HIPK2 down-regulates the activity of TCF3 by phosphorylation. PMID 21285352
HIPK2 down-regulates the activity of ZBTB4 by phosphorylation at Thr983, Thr797, Thr795. PMID 19448668
HIPK2 acts, with unknown effect, on PDX1 by phosphorylation at Ser268. PMID 20637728